One subsystem of OptFlux repository model iOG654, a genome-scale metabolic model of Natronomonas pharaonis: 3 reactions.
The model file names no subsystems; reactions are grouped by the subsystem or pathway that their identifiers have in BiGG, VMH, KEGG or MetaCyc, so a group may be only a fragment of its pathway.

1. UTP:alpha-D-hexose-1-phosphate uridylyltransferase
   UTP + alpha-D-Galactose 1-phosphate ⇌ Pyrophosphate + UDP-D-galactose  (intracellular)

2. UDPglucose:alpha-D-galactose-1-phosphate uridylyltransferase
   UDPglucose + alpha-D-Galactose 1-phosphate ⇌ D-Glucose 1-phosphate + UDP-D-galactose  (intracellular)

3. UDPglucose 4-epimerase
   UDPglucose ⇌ UDP-D-galactose  (intracellular)

Subsystem: Galactose metabolism